NGF and TrkA binding, just as BDNF and TrkB, leads to dimerization and autophosphorylation of receptors at tyrosine residues
Contribution of Neurotrophins to the Immune System Regulation and Possible Connection to Alcohol Addiction. Evgenii M. Kozlov, et al. Biology (Basel). 2020 Apr;9(4):63. PMC7235771, F1

NGF and TrkA binding, just as BDNF and TrkB, leads to dimerization and autophosphorylation of receptors at tyrosine residues. This activates adapter proteins such as SHC, GRB2, GAB1, which ultimately lead to activation of the main signaling pathways. SHC activation involves the Ras-MAPK signaling system, activation of GRB2 and GAB1 mediates signaling along the PI3K-Akt pathway. In addition, phosphorylation of the tyrosine residue 816 TrkB initiates PLC-γ activity, whereby the transcription factor CREB is phosphorylated by CAMKII. Moreover, the signaling that originates from TrkB can activate the Rho family, which leads to the activation of the Rho-associated protein kinase (ROCK), which subsequently leads to activation of the Akt pathway.

Candidate Homo sapiens genes, from OCR of the figure and alias matching: NGF, BDNF, RHO
